Reaction: NAD+ + Heptan-2-ol <-> NADH + H+ + Heptan-2-one (SABIO-RK)

Drosophila lebanonensis: alcohol dehydrogenase (EC 1.1.1.1).
  Heptan-2-ol + NAD+ => NADH + Heptan-2-one + H+; recombinant; pH 9.5, 23.5 °C; concentration(NAD+) 0.0005 M, concentration(Heptan-2-ol) 5e-05 to 0.1 M, Km(Heptan-2-ol) 0.00142 M, kcat/Km(Heptan-2-ol) 5600 M^-1 s^-1, kcat 8 s^-1